A KEGG ortholog group

Functional classification
* KEGG Orthology (KO) > Brite Hierarchies > Protein families: genetic information processing > Chromosome and associated proteins
* Chromosome and associated proteins > Eukaryotic type > Histone modification proteins > Histone demethylases

This ortholog is lysine-specific demethylase 9.
KEGG ortholog K22610
Symbol: RSBN1, KDM9
EC: 1.14.11.-

Genes in model organisms
* Homo sapiens (human): RSBN1L, RSBN1
* Mus musculus (house mouse): Rsbn1, Rsbn1l
* Drosophila melanogaster (fruit fly): CG10600
* Caenorhabditis elegans (nematode): dpy-21
* Rattus norvegicus (rat): Rsbn1, Rsbn1l
* Danio rerio (zebrafish): rsbn1

References
* Takahashi T et al. Rosbin: a novel homeobox-like protein gene expressed exclusively in round spermatids. Biol Reprod 70:1485-92 (2004) doi:10.1095/biolreprod.103.026096
* Brejc K et al. Dynamic Control of X Chromosome Conformation and Repression by a Histone H4K20 Demethylase. Cell 171:85-102.e23 (2017) doi:10.1016/j.cell.2017.07.041
